Members of one enzyme class:

- ribosyldihydronicotinamide dehydrogenase (quinone). 1-(beta-D-ribofuranosyl)-1,4-dihydronicotinamide + a quinone + H(+) = beta-nicotinamide D-riboside + a quinol

These make up enzyme class EC 1.10.5.-: Oxidoreductases > Acting on diphenols and related substances as donors > With a quinone or related compound as acceptor.
